Among all orfs in the bex cluster, the bexX gene, which displays good sequence similarity to thiazole synthases, ThiGs, (58% identity to ThiG from Stigmatella aurantiaca DW4/3-1; 38% identity to ThiG from Bacillus subtilis subsp
PMC2881590
